Reaction catalysed:
- 3-nitropropanoate + NADP(+) = 3-nitroacrylate + NADPH + H(+)
Rhea reactions: 3-nitropropanoate + NADP(+) = 3-nitroacrylate + NADPH + H(+) (RHEA:23892)

This is EC 1.3.1.16, beta-nitroacrylate reductase.
Class: Oxidoreductases (EC 1.-.-.-) > Acting on the CH-CH group of donors (EC 1.3.-.-) > With NAD(+) or NADP(+) as acceptor (EC 1.3.1.-)
